Reaction: NAD(1-) (CHEBI:57540) + diphthamide residue (CHEBI:16692) => N-(ADP-D-ribosyl)diphthamide(1-) residue (CHEBI:82697) + nicotinamide (CHEBI:17154) + hydron (CHEBI:15378)

Catalytic residues:
- Glu180 (Glu148 in PDB 1tox chain B, CATH 3.90.175.10): electrostatic stabiliser

Mechanism proposal 1 (rating 3 of 3): The enzyme transfers the ADP-ribosyl group transfer, from NAD to a diphthamide (modified histidine) residue of EF-2. The mechanism is essentially migration of an electrophilic ribooxacarbenium group, from the nicotinamide moiety of NAD to the imidazole group of diphthamide in EF-2. Glu 148 stabilises the positively charged, ion-like transition state.
Step 1. 
References: (PMID:14756556); (PMID:1980208); (PMID:9012663); (PMID:16956368)

The enzyme is NAD+---diphthamide ADP-ribosyltransferase (EC 2.4.2.36), M-CSA entry 773. Reference protein:  (P00588) of Corynephage beta.
Diphtheria toxin (secreted by lysogenic strains of Corynebacterium diphtheriae) inhibits eukaryotic protein synthesis by modifying EF-2, an elongation factor.
